pyrimidine deoxyribonucleotides dephosphorylation (MetaCyc pathway)

3 reactions in ModelSEED biochemistry, ordered through shared intermediates.

1. H2O + dCTP => PPi + H+ + dCMP
  dCTP nucleotidohydrolase, rxn01222; EC 3.6.1.12, 3.6.1.65, 3.6.1.9; dG'0 -9.5 +/- 1.6 kcal/mol (dGPredictor)
2. H2O + dUTP => PPi + H+ + dUMP
  dUTP nucleotidohydrolase, rxn01519; EC 3.6.1.19, 3.6.1.23; dG'0 -9.5 +/- 1.6 kcal/mol (dGPredictor)
3. H2O + 5-hydroxy-CTP => PPi + H+ + 5-hydroxy-CMP
  unnamed reaction, rxn43334

Classes: Pyrimidine Deoxyribonucleoside Degradation; Pyrimidine Nucleotide Degradation; Nucleoside and Nucleotide Degradation; Metabolic Clusters; Degradation/Utilization/Assimilation